EC 2.3.1.26: sterol O-acyltransferase (BRENDA) (part 7 of 13)
Reaction: acyl-CoA + cholesterol = CoA + cholesterol ester

IC50 (continued):
- 0.000075 mM for [(3S,4aR,6S,6aS,12R,12aS,12bS)-3,6-bis(acetyloxy)-12-hydroxy-4,6a,12b-trimethyl-11-oxo-9-(pyridin-3-yl)-1,3,4,4a,5,6,6a,12,12a,12b-decahydro-2H,11H-naphtho[2,1-b]pyrano[3,4-e]pyran-4-yl]methyl 2-methylpropanoate (isozyme ACAT2, pH and temperature not specified in the publication); Homo sapiens [Ohtawa 2013b]
- 0.000077 mM for (2S)-2-[(5aR,6R,8R,9aR,10R)-6-(acetyloxy)-10-hydroxy-5a-methyl-1-oxo-3-(pyridin-3-yl)-6,7,8,9,9a,10-hexahydro-1H,5aH-pyrano[4,3-b][1]benzopyran-8-yl]propane-1,2-diyl diacetate (NBD22-steryl ester fluorescence assay, pH not specified in the publication, temperature not specified in the publication); Homo sapiens [Zhan 2016]
- 0.000077 mM for 2-[(5aR,6R,8R,9aR,10R)-6-(acetyloxy)-10-hydroxy-5a-methyl-1-oxo-3-(pyridin-3-yl)-6,7,8,9,9a,10-hexahydro-1H,5aH-pyrano[4,3-b][1]benzopyran-8-yl]-2-methylpropane-1,3-diyl diacetate (isozyme ACAT2, pH and temperature not specified in the publication); Homo sapiens [Zhan 2015]
- 0.00009 mM for CL-283,546 (cell-based assay); Cricetulus griseus [Ohshiro 2007]
- 0.0001 mM for CL-283,546 (cell-based assay); Cricetulus griseus [Ohshiro 2007]
- 0.00011 mM for (2R,4bR,6S,6aS,12R,12aS,12bS,14aS)-12-hydroxy-4a,6a,12b-trimethyl-11-oxo-2-phenyl-9-(pyridin-3-yl)-4,4a,4b,5,6,6a,12,12a,12b,13,14,14a-dodecahydro-2H,11H-pyrano[3'',4'':5',6']pyrano[3',2':5,6]naphtho[2,1-d][1,3]dioxin-6-yl 2-chlorobenzoate (isozyme ACAT2, pH and temperature not specified in the publication); Homo sapiens [Ohtawa 2013c]
- 0.00011 mM for (3S,4aR,6S,6aS,12R,12aS,12bS)-3-(acetyloxy)-4-[(acetyloxy)methyl]-12-hydroxy-4,6a,12b-trimethyl-11-oxo-9-(pyridin-3-yl)-1,3,4,4a,5,6,6a,12,12a,12b-decahydro-2H,11H-naphtho[2,1-b]pyrano[3,4-e]pyran-6-yl 3-(methylsulfanyl)benzoate (isozyme ACAT1, pH and temperature not specified in the publication); Homo sapiens [Ohtawa 2013a]
- 0.000113 mM for (S)-7-dimethylamino-N-(4-hydroxy-2,3,5-trimethylphenyl)-2-isobutyryl-1,2,3,4-tetrahydroisoquinoline-3-carboxamide (pH 7.4, 37°C); Oryctolagus cuniculus [Ohta 2010]
- 0.00012 mM for (3S,4aR,6S,6aS,12R,12aS,12bS)-3-(acetyloxy)-4-[(acetyloxy)methyl]-12-hydroxy-4,6a,12b-trimethyl-11-oxo-9-(pyridin-3-yl)-1,3,4,4a,5,6,6a,12,12a,12b-decahydro-2H,11H-naphtho[2,1-b]pyrano[3,4-e]pyran-6-yl 3-bromobenzoate (isozyme ACAT1, pH and temperature not specified in the publication); Homo sapiens [Ohtawa 2013a]
- 0.00012 mM for CL-283,546 (IC50: 0.00012 mM, ACAT1); Chlorocebus aethiops [Ohshiro 2007]
- 0.00012 mM for CL-283,546 (enzyme assay); Cricetulus griseus [Ohshiro 2007]
- 0.00013 mM for beauvericin; Rattus norvegicus [Ohshiro 2007]
- 0.00014 mM for (3S,4aR,6S,6aS,12R,12aS,12bS)-3-(acetyloxy)-4-[[(2,4-dimethoxyphenyl)methyl]carbamoyl]-12-hydroxy-4,6a,12b-trimethyl-11-oxo-9-(pyridin-3-yl)-1,3,4,4a,5,6,6a,12,12a,12b-decahydro-2H,11H-naphtho[2,1-b]pyrano[3,4-e]pyran-6-yl 4-cyanobenzoate (isozyme ACAT2, pH and temperature not specified in the publication); Homo sapiens [Ohtawa 2013b]
- 0.00015 mM for (3S,4aR,6S,6aS,12R,12aS,12bS)-3-(acetyloxy)-4-[(acetyloxy)methyl]-12-hydroxy-4,6a,12b-trimethyl-11-oxo-9-(pyridin-3-yl)-1,3,4,4a,5,6,6a,12,12a,12b-decahydro-2H,11H-naphtho[2,1-b]pyrano[3,4-e]pyran-6-yl 3-ethenylbenzoate (isozyme ACAT1, pH and temperature not specified in the publication); Homo sapiens [Ohtawa 2013a]
- 0.00015 mM for (3S,4aR,6S,6aS,12R,12aS,12bS)-3-(acetyloxy)-4-[(acetyloxy)methyl]-12-hydroxy-4,6a,12b-trimethyl-11-oxo-9-(pyridin-3-yl)-1,3,4,4a,5,6,6a,12,12a,12b-decahydro-2H,11H-naphtho[2,1-b]pyrano[3,4-e]pyran-6-yl 3-methoxybenzoate (isozyme ACAT1, pH and temperature not specified in the publication); Homo sapiens [Ohtawa 2013a]
- 0.00015 mM for celludinone B (cell-based assay, 37°C, pH not specified in the publication); Chlorocebus aethiops [Ohshiro 2018]
- 0.000155 mM for 2-[(5aS,6S,8S,9aS)-6-(acetyloxy)-10-hydroxy-5a-methyl-1-oxo-3-(pyridin-3-yl)-6,7,8,9,9a,10-hexahydro-1H,5aH-pyrano[4,3-b][1]benzopyran-8-yl]-2-methylpropane-1,3-diyl diacetate (isozyme ACAT2, pH and temperature not specified in the publication); Homo sapiens [Zhan 2015]
- 0.000185 mM for pyripyropene A (isozyme ACAT2, pH and temperature not specified in the publication); Homo sapiens [Zhan 2015]
- 0.00019 mM for (3S,4aR,6S,6aS,12R,12aS,12bS)-3-(acetyloxy)-4-[(acetyloxy)methyl]-12-hydroxy-4,6a,12b-trimethyl-11-oxo-9-(pyridin-3-yl)-1,3,4,4a,5,6,6a,12,12a,12b-decahydro-2H,11H-naphtho[2,1-b]pyrano[3,4-e]pyran-6-yl 2-iodobenzoate (isozyme ACAT1, pH and temperature not specified in the publication); Homo sapiens [Ohtawa 2013a]
- 0.00019 mM for (3S,4aR,6S,6aS,12R,12aS,12bS)-3-(acetyloxy)-4-[(acetyloxy)methyl]-12-hydroxy-4,6a,12b-trimethyl-11-oxo-9-(pyridin-3-yl)-1,3,4,4a,5,6,6a,12,12a,12b-decahydro-2H,11H-naphtho[2,1-b]pyrano[3,4-e]pyran-6-yl 4-ethylbenzoate (isozyme ACAT1, pH and temperature not specified in the publication); Homo sapiens [Ohtawa 2013a]
- 0.0002 mM for (3S,4aR,6S,6aS,12R,12aS,12bS)-3-(acetyloxy)-4-[(acetyloxy)methyl]-12-hydroxy-4,6a,12b-trimethyl-11-oxo-9-(pyridin-3-yl)-1,3,4,4a,5,6,6a,12,12a,12b-decahydro-2H,11H-naphtho[2,1-b]pyrano[3,4-e]pyran-6-yl 4-aminobenzoate (isozyme ACAT2, pH and temperature not specified in the publication); Homo sapiens [Ohtawa 2013a]
- 0.00021 mM for (3S,4aR,6S,6aS,12R,12aS,12bS)-3-(acetyloxy)-4-[(acetyloxy)methyl]-12-hydroxy-4,6a,12b-trimethyl-11-oxo-9-(pyridin-3-yl)-1,3,4,4a,5,6,6a,12,12a,12b-decahydro-2H,11H-naphtho[2,1-b]pyrano[3,4-e]pyran-6-yl 3-chlorobenzoate (isozyme ACAT1, pH and temperature not specified in the publication); Homo sapiens [Ohtawa 2013a]
- 0.00023 mM for (3S,4aR,6S,6aS,12R,12aS,12bS)-3-(acetyloxy)-4-[(acetyloxy)methyl]-12-hydroxy-4,6a,12b-trimethyl-11-oxo-9-(pyridin-3-yl)-1,3,4,4a,5,6,6a,12,12a,12b-decahydro-2H,11H-naphtho[2,1-b]pyrano[3,4-e]pyran-6-yl 2-methoxybenzoate (isozyme ACAT2, pH and temperature not specified in the publication); Homo sapiens [Ohtawa 2013a]
- 0.00023 mM for (3S,4aR,6S,6aS,12R,12aS,12bS)-3-(acetyloxy)-4-[(acetyloxy)methyl]-12-hydroxy-4,6a,12b-trimethyl-11-oxo-9-(pyridin-3-yl)-1,3,4,4a,5,6,6a,12,12a,12b-decahydro-2H,11H-naphtho[2,1-b]pyrano[3,4-e]pyran-6-yl 3-fluorobenzoate (isozyme ACAT1, pH and temperature not specified in the publication); Homo sapiens [Ohtawa 2013a]
- 0.00025 mM for (3S,4aR,6S,6aS,12R,12aS,12bS)-3-(acetyloxy)-4-[(acetyloxy)methyl]-12-hydroxy-4,6a,12b-trimethyl-11-oxo-9-(pyridin-3-yl)-1,3,4,4a,5,6,6a,12,12a,12b-decahydro-2H,11H-naphtho[2,1-b]pyrano[3,4-e]pyran-6-yl 3-iodobenzoate (isozyme ACAT1, pH and temperature not specified in the publication); Homo sapiens [Ohtawa 2013a]
- 0.00027 mM for (3S,4aR,6S,6aS,12R,12aS,12bS)-3-(acetyloxy)-4-[(acetyloxy)methyl]-12-hydroxy-4,6a,12b-trimethyl-11-oxo-9-(pyridin-3-yl)-1,3,4,4a,5,6,6a,12,12a,12b-decahydro-2H,11H-naphtho[2,1-b]pyrano[3,4-e]pyran-6-yl 4-hydroxybenzoate (isozyme ACAT2, pH and temperature not specified in the publication); Homo sapiens [Ohtawa 2013a]
- 0.00027 mM for (4aR,6S,6aS,12R,12aS,12bS)-3-(acetyloxy)-4-[(acetyloxy)methyl]-12-hydroxy-4,6a,12b-trimethyl-11-oxo-9-(pyridin-3-yl)-1,3,4,4a,5,6,6a,12,12a,12b-decahydro-2H,11H-naphtho[2,1-b]pyrano[3,4-e]pyran-6-yl 4-methylbenzoate (isozyme ACAT1, pH and temperature not specified in the publication); Homo sapiens [Ohtawa 2013a]
- 0.00027 mM for (4aR,6S,6aS,12R,12aS,12bS)-3-(acetyloxy)-4-[(acetyloxy)methyl]-12-hydroxy-4,6a,12b-trimethyl-11-oxo-9-(pyridin-3-yl)-1,3,4,4a,5,6,6a,12,12a,12b-decahydro-2H,11H-naphtho[2,1-b]pyrano[3,4-e]pyran-6-yl naphthalene-1-carboxylate (isozyme ACAT2, pH and temperature not specified in the publication); Homo sapiens [Ohtawa 2013a]
- 0.00029 mM for (3S,4aR,6S,6aS,12R,12aS,12bS)-3-(acetyloxy)-4-[(acetyloxy)methyl]-12-hydroxy-4,6a,12b-trimethyl-11-oxo-9-(pyridin-3-yl)-1,3,4,4a,5,6,6a,12,12a,12b-decahydro-2H,11H-naphtho[2,1-b]pyrano[3,4-e]pyran-6-yl 2-cyanobenzoate (isozyme ACAT2, pH and temperature not specified in the publication); Homo sapiens [Ohtawa 2013a]
- 0.000312 mM for pactimibe (pH 7.4, 37°C); Oryctolagus cuniculus [Ohta 2010]
- 0.00032 mM for (2R,4bR,6S,6aS,12R,12aS,12bS,14aS)-12-hydroxy-4a,6a,12b-trimethyl-11-oxo-2-phenyl-9-(pyridin-3-yl)-4,4a,4b,5,6,6a,12,12a,12b,13,14,14a-dodecahydro-2H,11H-pyrano[3'',4'':5',6']pyrano[3',2':5,6]naphtho[2,1-d][1,3]dioxin-6-yl 2-cyanobenzoate (isozyme ACAT2, pH and temperature not specified in the publication); Homo sapiens [Ohtawa 2013c]
- 0.00032 mM for (2R,4bR,6S,6aS,12R,12aS,12bS,14aS)-12-hydroxy-4a,6a,12b-trimethyl-11-oxo-2-phenyl-9-(pyridin-3-yl)-4,4a,4b,5,6,6a,12,12a,12b,13,14,14a-dodecahydro-2H,11H-pyrano[3'',4'':5',6']pyrano[3',2':5,6]naphtho[2,1-d][1,3]dioxin-6-yl 2-methoxybenzoate (isozyme ACAT2, pH and temperature not specified in the publication); Homo sapiens [Ohtawa 2013c]
- 0.00033 mM for (2R,4bR,6S,6aS,12R,12aS,12bS,14aS)-2-(2-fluorophenyl)-12-hydroxy-4a,6a,12b-trimethyl-11-oxo-9-(pyridin-3-yl)-4,4a,4b,5,6,6a,12,12a,12b,13,14,14a-dodecahydro-2H,11H-pyrano[3'',4'':5',6']pyrano[3',2':5,6]naphtho[2,1-d][1,3]dioxin-6-yl 4-cyanobenzoate (isozyme ACAT1, pH and temperature not specified in the publication); Homo sapiens [Ohtawa 2013c]
- 0.00035 mM for beauvericin (IC50: 0.00035 mM, ACAT1); Chlorocebus aethiops [Ohshiro 2007]
- 0.00035 mM for beauvericin (IC50: 0.00035 mM, ACAT2); Chlorocebus aethiops [Ohshiro 2007]
- 0.00035 mM for beauvericin (enzyme assay); Cricetulus griseus [Ohshiro 2007]
- 0.00035 mM for pyripyropene C (IC50: 0.00035 mM, ACAT2); Chlorocebus aethiops [Ohshiro 2007]
- 0.00035 mM for pyripyropene C (enzyme assay); Cricetulus griseus [Ohshiro 2007]
- 0.00036 mM for pyripyropene C (cell-based assay); Cricetulus griseus [Ohshiro 2007]
- 0.000382 mM for 1-[4-(aminomethyl)-2,6-bis(1-methylethyl)phenyl]-3-[1-butyl-4-(3-methoxyphenyl)-2-oxo-1,2,4a,8a-tetrahydro-1,8-naphthyridin-3-yl]urea (IC50: 382 nM); Rattus norvegicus [Ban 2006]
- 0.00039 mM for (3S,4aR,6S,6aS,12R,12aS,12bS)-4-[(acetyloxy)methyl]-12-hydroxy-4,6a,12b-trimethyl-11-oxo-3-[(phenylacetyl)oxy]-9-(pyridin-3-yl)-1,3,4,4a,5,6,6a,12,12a,12b-decahydro-2H,11H-naphtho[2,1-b]pyrano[3,4-e]pyran-6-yl 4-cyanobenzoate (isozyme ACAT1, pH and temperature not specified in the publication); Homo sapiens [Ohtawa 2013b]
- 0.0004 mM for glisoprenin A (IC50: 0.0004 mM, ACAT1); Chlorocebus aethiops [Ohshiro 2007]
- 0.0004 mM for glisoprenin A (enzyme assay); Cricetulus griseus [Ohshiro 2007]
- 0.00041 mM for beauveriolide III; Mus musculus [Ohshiro 2007]
- 0.000416 mM for 2-[(5aR,6R,8R,9aR,10S)-6-(acetyloxy)-10-hydroxy-5a-methyl-1-oxo-3-(pyridin-3-yl)-6,7,8,9,9a,10-hexahydro-1H,5aH-pyrano[4,3-b][1]benzopyran-8-yl]-2-methylpropane-1,3-diyl diacetate (isozyme ACAT2, pH and temperature not specified in the publication); Homo sapiens [Zhan 2015]
- 0.00042 mM for (3S,4aR,6S,6aS,12R,12aS,12bS)-3-(acetyloxy)-4-[(acetyloxy)methyl]-12-hydroxy-4,6a,12b-trimethyl-11-oxo-9-(pyridin-3-yl)-1,3,4,4a,5,6,6a,12,12a,12b-decahydro-2H,11H-naphtho[2,1-b]pyrano[3,4-e]pyran-6-yl 2-methylbenzoate (isozyme ACAT1, pH and temperature not specified in the publication); Homo sapiens [Ohtawa 2013a]
- 0.000427 mM for 1-[4-amino-2,6-bis(1-methylethyl)phenyl]-3-{1-butyl-2-oxo-4-[3-(3-pyrrolidin-1-ylpropoxy)phenyl]-1,2,4a,8a-tetrahydro-1,8-naphthyridin-3-yl}urea (IC50: 427 nM); Rattus norvegicus [Ban 2006]
- 0.00043 mM for (3S,4aR,6S,6aS,12R,12aS,12bS)-3-(acetyloxy)-4-[(acetyloxy)methyl]-12-hydroxy-4,6a,12b-trimethyl-11-oxo-9-(pyridin-3-yl)-1,3,4,4a,5,6,6a,12,12a,12b-decahydro-2H,11H-naphtho[2,1-b]pyrano[3,4-e]pyran-6-yl 3-fluoro-4-methylbenzoate (isozyme ACAT1, pH and temperature not specified in the publication); Homo sapiens [Ohtawa 2013a]
- 0.00045 mM for 2-[4-[2-(benzimidazol-2-ylthio)ethyl]piperazin-1-yl]-N-[2,4-bis(methylthio)-6-methyl-3-pyridyl]acetamide (recombinant ACAT-1, K-604 is 229-fold more selective for ACAT-1 than for ACAT-2); Homo sapiens [Ikenoya 2007]
- 0.000452 mM for 1-[4-amino-2,6-bis(1-methylethyl)phenyl]-3-(1-butyl-4-{3-[3-(ethylamino)propoxy]phenyl}-2-oxo-1,2,4a,8a-tetrahydro-1,8-naphthyridin-3-yl)urea (IC50: 452 nM); Rattus norvegicus [Ban 2006]
- 0.00046 mM for (4aR,6S,6aS,12R,12aS,12bS)-3-(acetyloxy)-4-[(acetyloxy)methyl]-12-hydroxy-4,6a,12b-trimethyl-11-oxo-9-(pyridin-3-yl)-1,3,4,4a,5,6,6a,12,12a,12b-decahydro-2H,11H-naphtho[2,1-b]pyrano[3,4-e]pyran-6-yl 2,2-difluoro-2H-1,3-benzodioxole-5-carboxylate (isozyme ACAT1, pH and temperature not specified in the publication); Homo sapiens [Ohtawa 2013a]
- 0.00049 mM for (3S,4aR,6S,6aS,12R,12aS,12bS)-3-(acetyloxy)-4-[(acetyloxy)methyl]-12-hydroxy-4,6a,12b-trimethyl-11-oxo-9-(pyridin-3-yl)-1,3,4,4a,5,6,6a,12,12a,12b-decahydro-2H,11H-naphtho[2,1-b]pyrano[3,4-e]pyran-6-yl 4-bromo-3-fluorobenzoate (isozyme ACAT1, pH and temperature not specified in the publication); Homo sapiens [Ohtawa 2013a]
- 0.0005 mM for (3S,4aR,6S,6aS,12R,12aS,12bS)-6-(acetyloxy)-4-[(acetyloxy)methyl]-12-hydroxy-4,6a,12b-trimethyl-11-oxo-9-(pyridin-3-yl)-1,3,4,4a,5,6,6a,12,12a,12b-decahydro-2H,11H-naphtho[2,1-b]pyrano[3,4-e]pyran-3-yl 3-phenylpropanoate (isozyme ACAT2, pH and temperature not specified in the publication); Homo sapiens [Ohtawa 2013b]
- 0.0005 mM for terpendole C (IC50: 0.0005 mM, ACAT2); Chlorocebus aethiops [Ohshiro 2007]
- 0.0005 mM for terpendole C (enzyme assay); Cricetulus griseus [Ohshiro 2007]
- 0.00051 mM for (3S,4aR,6S,6aS,12R,12aS,12bS)-3-(acetyloxy)-4-[(acetyloxy)methyl]-12-hydroxy-4,6a,12b-trimethyl-11-oxo-9-(pyridin-3-yl)-1,3,4,4a,5,6,6a,12,12a,12b-decahydro-2H,11H-naphtho[2,1-b]pyrano[3,4-e]pyran-6-yl 4-methoxybenzoate (isozyme ACAT1, pH and temperature not specified in the publication); Homo sapiens [Ohtawa 2013a]
- 0.00051 mM for beauveriolide III (cell-based assay, pH 7.2, 37°C); Homo sapiens [Ohshiro 2017]
- 0.00054 mM for (3S,4aR,6S,6aS,12R,12aS,12bS)-3-(acetyloxy)-4-[(acetyloxy)methyl]-12-hydroxy-4,6a,12b-trimethyl-11-oxo-9-(pyridin-3-yl)-1,3,4,4a,5,6,6a,12,12a,12b-decahydro-2H,11H-naphtho[2,1-b]pyrano[3,4-e]pyran-6-yl 4-(methylsulfanyl)benzoate (isozyme ACAT1, pH and temperature not specified in the publication); Homo sapiens [Ohtawa 2013a]
- 0.00054 mM for 1-[4-amino-2,6-bis(1-methylethyl)phenyl]-3-{1-butyl-2-oxo-4-[3-(3-piperidin-1-ylpropoxy)phenyl]-1,2,4a,8a-tetrahydro-1,8-naphthyridin-3-yl}urea (IC50: 540 nM); Rattus norvegicus [Ban 2006]
- 0.0006 mM for beauveriolide I (cell-based assay); Cricetulus griseus [Ohshiro 2007]
- 0.0006 mM for beauveriolide III (cell-based assay, pH 7.2, 37°C); Chlorocebus aethiops [Ohshiro 2017]
- 0.0006 mM for phenochalasin A; Mus musculus [Ohshiro 2007]
- 0.00061 mM for beauveriolide I (cell-based assay, pH 7.2, 37°C); Homo sapiens [Ohshiro 2017]
- 0.000619 mM for (3S,4aR,6S,6aS,12R,12aS,12bS)-3-(acetyloxy)-12-hydroxy-4,6a,12b-trimethyl-11-oxo-4-[[(3-phenylpropanoyl)oxy]methyl]-9-(pyridin-3-yl)-1,3,4,4a,5,6,6a,12,12a,12b-decahydro-2H,11H-naphtho[2,1-b]pyrano[3,4-e]pyran-6-yl 4-cyanobenzoate (isozyme ACAT2, pH and temperature not specified in the publication); Homo sapiens [Ohtawa 2013b]
- 0.00065 mM for (3S,4aR,6S,6aS,12R,12aS,12bS)-3-(acetyloxy)-4-[(acetyloxy)methyl]-12-hydroxy-4,6a,12b-trimethyl-11-oxo-9-(pyridin-3-yl)-1,3,4,4a,5,6,6a,12,12a,12b-decahydro-2H,11H-naphtho[2,1-b]pyrano[3,4-e]pyran-6-yl 3-methylbenzoate (isozyme ACAT1, pH and temperature not specified in the publication); Homo sapiens [Ohtawa 2013a]
- 0.00065 mM for (3S,4aR,6S,6aS,12R,12aS,12bS)-3-(acetyloxy)-4-[(acetyloxy)methyl]-12-hydroxy-4,6a,12b-trimethyl-11-oxo-9-(pyridin-3-yl)-1,3,4,4a,5,6,6a,12,12a,12b-decahydro-2H,11H-naphtho[2,1-b]pyrano[3,4-e]pyran-6-yl 4-cyano-3-fluorobenzoate (isozyme ACAT1, pH and temperature not specified in the publication); Homo sapiens [Ohtawa 2013a]
- 0.00065 mM for methyl (3S,4aR,6S,6aS,12R,12aS,12bS)-3-(acetyloxy)-6-[(4-cyanobenzoyl)oxy]-12-hydroxy-4,6a,12b-trimethyl-11-oxo-9-(pyridin-3-yl)-1,3,4,4a,5,6,6a,12,12a,12b-decahydro-2H,11H-naphtho[2,1-b]pyrano[3,4-e]pyran-4-carboxylate (isozyme ACAT2, pH and temperature not specified in the publication); Homo sapiens [Ohtawa 2013b]
- 0.00066 mM for (3S,4aR,6S,6aS,12R,12aS,12bS)-3-(acetyloxy)-4-[(acetyloxy)methyl]-12-hydroxy-4,6a,12b-trimethyl-11-oxo-9-(pyridin-3-yl)-1,3,4,4a,5,6,6a,12,12a,12b-decahydro-2H,11H-naphtho[2,1-b]pyrano[3,4-e]pyran-6-yl 4-(2lambda~5~-triaza-1,2-dien-2-yl)benzoate (isozyme ACAT1, pH and temperature not specified in the publication); Homo sapiens [Ohtawa 2013a]
- 0.00067 mM for (3S,4aR,6S,6aS,12R,12aS,12bS)-3-(hexanoyloxy)-4-[(hexanoyloxy)methyl]-12-hydroxy-4,6a,12b-trimethyl-11-oxo-9-(pyridin-3-yl)-1,3,4,4a,5,6,6a,12,12a,12b-decahydro-2H,11H-naphtho[2,1-b]pyrano[3,4-e]pyran-6-yl 4-cyanobenzoate (isozyme ACAT2, pH and temperature not specified in the publication); Homo sapiens [Ohtawa 2013b]
- 0.00068 mM for (4aR,6S,6aS,12R,12aS,12bS)-3-(acetyloxy)-4-[(acetyloxy)methyl]-12-hydroxy-4,6a,12b-trimethyl-11-oxo-9-(pyridin-3-yl)-1,3,4,4a,5,6,6a,12,12a,12b-decahydro-2H,11H-naphtho[2,1-b]pyrano[3,4-e]pyran-6-yl benzoate (isozyme ACAT1, pH and temperature not specified in the publication); Homo sapiens [Ohtawa 2013a]
- 0.00068 mM for 1-[1-butyl-4-(3-methoxyphenyl)-2-oxo-1,2,4a,8a-tetrahydro-1,8-naphthyridin-3-yl]-3-{4-[(ethylamino)methyl]-2,6-bis(1-methylethyl)phenyl}urea (IC50: 680 nM); Rattus norvegicus [Ban 2006]
- 0.00068 mM for FD-549 (cell-based assay, 37°C, pH not specified in the publication); Homo sapiens [Ohshiro 2018]
- 0.00069 mM for (3S,4aR,6S,6aS,12R,12aS,12bS)-3-(acetyloxy)-4-[(acetyloxy)methyl]-12-hydroxy-4,6a,12b-trimethyl-11-oxo-9-(pyridin-3-yl)-1,3,4,4a,5,6,6a,12,12a,12b-decahydro-2H,11H-naphtho[2,1-b]pyrano[3,4-e]pyran-6-yl 4-chlorobenzoate (isozyme ACAT1, pH and temperature not specified in the publication); Homo sapiens [Ohtawa 2013a]
- 0.00069 mM for [7-(2,2-dimethylpropanamido)-4,6-dimethyl-1-octylindolin-5-yl]acetic acid hemisulfate (hepatic ACAT); Oryctolagus cuniculus [Takahashi 2008]
- 0.0007 mM for (4aR,4bS,6S,6aS,12R,12aR,12bR,14aS)-12,12b-dihydroxy-4a,6a-dimethyl-2-(1-methylethyl)-11-oxo-9-pyridin-3-yl-4,4a,4b,5,6,6a,12,12a,12b,13,14,14a-dodecahydro-11H-pyrano[4',3':2,3]chromeno[6,5-f][1,3]benzodioxin-6-yl pentanoate (isoform ACAT1, cell-based assay); Chlorocebus aethiops [Ohshiro 2008]
- 0.0007 mM for (4aR,6S,6aS,12R,12aS,12bS)-3-(acetyloxy)-4-[(acetyloxy)methyl]-12-hydroxy-4,6a,12b-trimethyl-11-oxo-9-(pyridin-3-yl)-1,3,4,4a,5,6,6a,12,12a,12b-decahydro-2H,11H-naphtho[2,1-b]pyrano[3,4-e]pyran-6-yl [1,1'-biphenyl]-4-carboxylate (isozyme ACAT1, pH and temperature not specified in the publication); Homo sapiens [Ohtawa 2013a]
- 0.0007 mM for beauvericin (cell-based assay); Cricetulus griseus [Ohshiro 2007]
- 0.00071 mM for (3S,4aR,6S,6aS,12R,12aS,12bS)-3-(acetyloxy)-4-[(acetyloxy)methyl]-12-hydroxy-4,6a,12b-trimethyl-11-oxo-9-(pyridin-3-yl)-1,3,4,4a,5,6,6a,12,12a,12b-decahydro-2H,11H-naphtho[2,1-b]pyrano[3,4-e]pyran-6-yl 4-ethenylbenzoate (isozyme ACAT1, pH and temperature not specified in the publication); Homo sapiens [Ohtawa 2013a]
- 0.00071 mM for (4aR,6S,6aS,12R,12aS,12bS)-3-(acetyloxy)-4-[(acetyloxy)methyl]-12-hydroxy-4,6a,12b-trimethyl-11-oxo-9-(pyridin-3-yl)-1,3,4,4a,5,6,6a,12,12a,12b-decahydro-2H,11H-naphtho[2,1-b]pyrano[3,4-e]pyran-6-yl 5,8-dihydronaphthalene-2-carboxylate (isozyme ACAT1, pH and temperature not specified in the publication); Homo sapiens [Ohtawa 2013a]
- 0.00072 mM for [7-(2,2-dimethylpropanamido)-4,6-dimethyl-1-octylindolin-5-yl]acetic acid hemisulfate (intestinal ACAT); Oryctolagus cuniculus [Takahashi 2008]
- 0.000743 mM for 2-[(5aS,6S,8S,9aS,10S)-6-(acetyloxy)-10-hydroxy-5a-methyl-1-oxo-3-(pyridin-3-yl)-6,7,8,9,9a,10-hexahydro-1H,5aH-pyrano[4,3-b][1]benzopyran-8-yl]-2-methylpropane-1,3-diyl diacetate (isozyme ACAT2, pH and temperature not specified in the publication); Homo sapiens [Zhan 2015]
- 0.00076 mM for (3S,4aR,6S,6aS,12R,12aS,12bS)-3-(benzoyloxy)-4-[(benzoyloxy)methyl]-12-hydroxy-4,6a,12b-trimethyl-11-oxo-9-(pyridin-3-yl)-1,3,4,4a,5,6,6a,12,12a,12b-decahydro-2H,11H-naphtho[2,1-b]pyrano[3,4-e]pyran-6-yl 4-cyanobenzoate (isozyme ACAT2, pH and temperature not specified in the publication); Homo sapiens [Ohtawa 2013b]
- 0.000772 mM for [(3S,4aR,6S,6aS,12R,12aS,12bS)-3,6-bis(acetyloxy)-12-hydroxy-4,6a,12b-trimethyl-11-oxo-9-(pyridin-3-yl)-1,3,4,4a,5,6,6a,12,12a,12b-decahydro-2H,11H-naphtho[2,1-b]pyrano[3,4-e]pyran-4-yl]methyl propanoate (isozyme ACAT2, pH and temperature not specified in the publication); Homo sapiens [Ohtawa 2013b]
- 0.00078 mM for beauveriolide I; Mus musculus [Ohshiro 2007]
- 0.00079 mM for (2R,4bR,6S,6aS,12R,12aS,12bS,14aS)-12-hydroxy-4a,6a,12b-trimethyl-11-oxo-2-phenyl-9-(pyridin-3-yl)-4,4a,4b,5,6,6a,12,12a,12b,13,14,14a-dodecahydro-2H,11H-pyrano[3'',4'':5',6']pyrano[3',2':5,6]naphtho[2,1-d][1,3]dioxin-6-yl 2-cyanobenzoate (isozyme ACAT1, pH and temperature not specified in the publication); Homo sapiens [Ohtawa 2013c]
- 0.00079 mM for (3S,4aR,6S,6aS,12R,12aS,12bS)-3-(acetyloxy)-4-[(acetyloxy)methyl]-12-hydroxy-4,6a,12b-trimethyl-11-oxo-9-(pyridin-3-yl)-1,3,4,4a,5,6,6a,12,12a,12b-decahydro-2H,11H-naphtho[2,1-b]pyrano[3,4-e]pyran-6-yl 4-fluorobenzoate (isozyme ACAT1, pH and temperature not specified in the publication); Homo sapiens [Ohtawa 2013a]
- 0.0008 mM for pyripyropene B (IC50: 0.0008 mM, ACAT2); Chlorocebus aethiops [Ohshiro 2007]
- 0.0008 mM for pyripyropene B (enzyme assay); Cricetulus griseus [Ohshiro 2007]
- 0.00083 mM for (3S,4aR,6S,6aS,12R,12aS,12bS)-3-(acetyloxy)-4-[(acetyloxy)methyl]-12-hydroxy-4,6a,12b-trimethyl-11-oxo-9-(pyridin-3-yl)-1,3,4,4a,5,6,6a,12,12a,12b-decahydro-2H,11H-naphtho[2,1-b]pyrano[3,4-e]pyran-6-yl 4-bromobenzoate (isozyme ACAT1, pH and temperature not specified in the publication); Homo sapiens [Ohtawa 2013a]
- 0.00089 mM for (3S,4aR,6S,6aS,12R,12aS,12bS)-3-(acetyloxy)-4-[(acetyloxy)methyl]-12-hydroxy-4,6a,12b-trimethyl-11-oxo-9-(pyridin-3-yl)-1,3,4,4a,5,6,6a,12,12a,12b-decahydro-2H,11H-naphtho[2,1-b]pyrano[3,4-e]pyran-6-yl 4-chloro-2-iodobenzoate (isozyme ACAT1, pH and temperature not specified in the publication); Homo sapiens [Ohtawa 2013a]
- 0.00089 mM for [(3S,4aR,6S,6aS,12R,12aS,12bS)-3,6-bis(acetyloxy)-12-hydroxy-4,6a,12b-trimethyl-11-oxo-9-(pyridin-3-yl)-1,3,4,4a,5,6,6a,12,12a,12b-decahydro-2H,11H-naphtho[2,1-b]pyrano[3,4-e]pyran-4-yl]methyl 3-phenylpropanoate (isozyme ACAT2, pH and temperature not specified in the publication); Homo sapiens [Ohtawa 2013b]
- 0.000897 mM for (3S,4aR,6S,6aS,12R,12aS,12bS)-6-(acetyloxy)-4-[(acetyloxy)methyl]-12-hydroxy-4,6a,12b-trimethyl-11-oxo-9-(pyridin-3-yl)-1,3,4,4a,5,6,6a,12,12a,12b-decahydro-2H,11H-naphtho[2,1-b]pyrano[3,4-e]pyran-3-yl propanoate (isozyme ACAT2, pH and temperature not specified in the publication); Homo sapiens [Ohtawa 2013b]
- 0.0009 mM for beauveriolide I (cell-based assay, pH 7.2, 37°C); Chlorocebus aethiops [Ohshiro 2017]
- 0.0009 mM for beauveriolide III (cell-based assay); Cricetulus griseus [Ohshiro 2007]
- 0.0009 mM for purpactin A (IC50: 0.0009 mM, ACAT1); Chlorocebus aethiops [Ohshiro 2007]
- 0.0009 mM for purpactin A (enzyme assay); Cricetulus griseus [Ohshiro 2007]
- 0.0009 mM for purpactin A (enzyme-based assay, 37°C, pH not specified in the publication); Homo sapiens [Iwasaki 2017]
- 0.00091 mM for FD-549 (cell-based assay, 37°C, pH not specified in the publication); Chlorocebus aethiops [Ohshiro 2018]
- 0.000918 mM for purpactin A (enzyme-based assay, 37°C, pH not specified in the publication); Homo sapiens [Iwasaki 2017]
- 0.00092 mM for (3S,4aR,6S,6aS,12R,12aS,12bS)-3-(acetyloxy)-12-hydroxy-4,6a,12b-trimethyl-11-oxo-4-[[(3-phenylpropanoyl)oxy]methyl]-9-(pyridin-3-yl)-1,3,4,4a,5,6,6a,12,12a,12b-decahydro-2H,11H-naphtho[2,1-b]pyrano[3,4-e]pyran-6-yl 4-cyanobenzoate (isozyme ACAT1, pH and temperature not specified in the publication); Homo sapiens [Ohtawa 2013b]
- 0.00096 mM for (3S,4aR,6S,6aS,12R,12aS,12bS)-3-(acetyloxy)-4-[(acetyloxy)methyl]-12-hydroxy-4,6a,12b-trimethyl-11-oxo-9-(pyridin-3-yl)-1,3,4,4a,5,6,6a,12,12a,12b-decahydro-2H,11H-naphtho[2,1-b]pyrano[3,4-e]pyran-6-yl 3-fluoro-4-methoxybenzoate (isozyme ACAT1, pH and temperature not specified in the publication); Homo sapiens [Ohtawa 2013a]
- 0.001 mM for (3S,4aR,6S,6aS,12R,12aS,12bS)-3-(acetyloxy)-4-[(acetyloxy)methyl]-12-hydroxy-4,6a,12b-trimethyl-11-oxo-9-(pyridin-3-yl)-1,3,4,4a,5,6,6a,12,12a,12b-decahydro-2H,11H-naphtho[2,1-b]pyrano[3,4-e]pyran-6-yl 2-chlorobenzoate (isozyme ACAT1, pH and temperature not specified in the publication); Homo sapiens [Ohtawa 2013a]
- 0.001 mM for (3S,4aR,6S,6aS,12R,12aS,12bS)-3-(acetyloxy)-4-[(acetyloxy)methyl]-12-hydroxy-4,6a,12b-trimethyl-11-oxo-9-(pyridin-3-yl)-1,3,4,4a,5,6,6a,12,12a,12b-decahydro-2H,11H-naphtho[2,1-b]pyrano[3,4-e]pyran-6-yl 2-fluorobenzoate (isozyme ACAT1, pH and temperature not specified in the publication); Homo sapiens [Ohtawa 2013a]
- 0.00101 mM for (3S,4aR,6S,6aS,12R,12aS,12bS)-3-(acetyloxy)-12-hydroxy-4,6a,12b-trimethyl-11-oxo-4-(propylcarbamoyl)-9-(pyridin-3-yl)-1,3,4,4a,5,6,6a,12,12a,12b-decahydro-2H,11H-naphtho[2,1-b]pyrano[3,4-e]pyran-6-yl 4-cyanobenzoate (isozyme ACAT2, pH and temperature not specified in the publication); Homo sapiens [Ohtawa 2013b]
- 0.00115 mM for (3S,4aR,6S,6aS,12R,12aS,12bS)-3-(acetyloxy)-4-[(acetyloxy)methyl]-12-hydroxy-4,6a,12b-trimethyl-11-oxo-9-(pyridin-3-yl)-1,3,4,4a,5,6,6a,12,12a,12b-decahydro-2H,11H-naphtho[2,1-b]pyrano[3,4-e]pyran-6-yl 4-bromo-2-fluorobenzoate (isozyme ACAT1, pH and temperature not specified in the publication); Homo sapiens [Ohtawa 2013a]
- 0.00117 mM for (3S,4aR,6S,6aS,12R,12aS,12bS)-3-(acetyloxy)-4-[(acetyloxy)methyl]-12-hydroxy-4,6a,12b-trimethyl-11-oxo-9-(pyridin-3-yl)-1,3,4,4a,5,6,6a,12,12a,12b-decahydro-2H,11H-naphtho[2,1-b]pyrano[3,4-e]pyran-6-yl 4-iodobenzoate (isozyme ACAT1, pH and temperature not specified in the publication); Homo sapiens [Ohtawa 2013a]
- 0.0012 mM for beauveriolide III (enzyme-based assay, pH 7.2, 37°C); Homo sapiens, Chlorocebus aethiops [Ohshiro 2017]
- 0.0012 mM for pyripyropene D (IC50: 0.0012 mM, ACAT2); Chlorocebus aethiops [Ohshiro 2007]
- 0.0012 mM for pyripyropene D (enzyme assay); Cricetulus griseus [Ohshiro 2007]
- 0.00122 mM for (3S,4aR,6S,6aS,12R,12aS,12bS)-6-(acetyloxy)-4-[(acetyloxy)methyl]-12-hydroxy-4,6a,12b-trimethyl-11-oxo-9-(pyridin-3-yl)-1,3,4,4a,5,6,6a,12,12a,12b-decahydro-2H,11H-naphtho[2,1-b]pyrano[3,4-e]pyran-3-yl 2-methylpropanoate (isozyme ACAT2, pH and temperature not specified in the publication); Homo sapiens [Ohtawa 2013b]
- 0.001272 mM for 2-[(5aS,6S,8S,9aS,10S)-6-(acetyloxy)-10-hydroxy-5a-methyl-1-oxo-3-(pyridin-3-yl)-6,7,8,9,9a,10-hexahydro-1H,5aH-pyrano[4,3-b][1]benzopyran-8-yl]-2-methylpropane-1,3-diyl diacetate (isozyme ACAT2, pH and temperature not specified in the publication); Homo sapiens [Zhan 2015]
- 0.0013 mM for biseokeaniamide A (cell-based assay, 37°C, pH not specified in the publication); Homo sapiens [Iwasaki 2017]
- 0.0013 mM for glisoprenin A (IC50: 0.0013 mM, ACAT2); Chlorocebus aethiops [Ohshiro 2007]
- 0.0013 mM for glisoprenin A (enzyme assay); Cricetulus griseus [Ohshiro 2007]
- 0.00143 mM for (3S,4aR,6S,6aS,12R,12aS,12bS)-3-(acetyloxy)-4-[(acetyloxy)methyl]-12-hydroxy-4,6a,12b-trimethyl-11-oxo-9-(pyridin-3-yl)-1,3,4,4a,5,6,6a,12,12a,12b-decahydro-2H,11H-naphtho[2,1-b]pyrano[3,4-e]pyran-6-yl 2,3,4-trifluorobenzoate (isozyme ACAT1, pH and temperature not specified in the publication); Homo sapiens [Ohtawa 2013a]
- 0.0015 mM for aurasperone A (isoform ACAT2, 37°C, cell-based assay); Chlorocebus aethiops [Sakai 2008]
- 0.0015 mM for aurasperone D (isoform ACAT2, 37°C, cell-based assay); Chlorocebus aethiops [Sakai 2008]
- 0.0015 mM for K97-0239A; Mus musculus [Ohshiro 2007]
- 0.0015 mM for purpactin A (cell-based assay); Cricetulus griseus [Ohshiro 2007]
- 0.0015 mM for purpactin A (cell-based assay, 37°C, pH not specified in the publication); Homo sapiens [Iwasaki 2017]
- 0.0015 mM for pyripyropene D (cell-based assay); Cricetulus griseus [Ohshiro 2007]
- 0.00162 mM for (3S,4aR,6S,6aS,12R,12aS,12bS)-3-(acetyloxy)-4-[(acetyloxy)methyl]-12-hydroxy-4,6a,12b-trimethyl-11-oxo-9-(pyridin-3-yl)-1,3,4,4a,5,6,6a,12,12a,12b-decahydro-2H,11H-naphtho[2,1-b]pyrano[3,4-e]pyran-6-yl 2-cyanobenzoate (isozyme ACAT1, pH and temperature not specified in the publication); Homo sapiens [Ohtawa 2013a]
- 0.0017 mM for 2-[(5aR,6R,8R,9aR,10R)-6-(acetyloxy)-10-hydroxy-5a-methyl-1-oxo-3-(pyridin-3-yl)-6,7,8,9,9a,10-hexahydro-1H,5aH-pyrano[4,3-b][1]benzopyran-8-yl]-2-methylpropane-1,3-diyl diacetate (isozyme ACAT2, pH and temperature not specified in the publication); Homo sapiens [Zhan 2015]
- 0.0017 mM for K97-0239B; Mus musculus [Ohshiro 2007]
- 0.00178 mM for (2R,4bR,6S,6aS,12R,12aS,12bS,14aS)-12-hydroxy-4a,6a,12b-trimethyl-11-oxo-2-phenyl-9-(pyridin-3-yl)-4,4a,4b,5,6,6a,12,12a,12b,13,14,14a-dodecahydro-2H,11H-pyrano[3'',4'':5',6']pyrano[3',2':5,6]naphtho[2,1-d][1,3]dioxin-6-yl 2-chlorobenzoate (isozyme ACAT1, pH and temperature not specified in the publication); Homo sapiens [Ohtawa 2013c]
- 0.001789 mM for 2-[(5aS,6S,8S,9aS,10R)-6-(acetyloxy)-10-hydroxy-5a-methyl-1-oxo-3-(pyridin-3-yl)-6,7,8,9,9a,10-hexahydro-1H,5aH-pyrano[4,3-b][1]benzopyran-8-yl]-2-methylpropane-1,3-diyl diacetate (isozyme ACAT2, pH and temperature not specified in the publication); Homo sapiens [Zhan 2015]
- 0.0018 mM for biseokeaniamide A (cell-based assay, 37°C, pH not specified in the publication); Homo sapiens [Iwasaki 2017]
- 0.0018 mM for biseokeaniamide A (enzyme-based assay, 37°C, pH not specified in the publication); Homo sapiens [Iwasaki 2017]
- 0.0018 mM for purpactin A (IC50: 0.0018 mM, ACAT2); Chlorocebus aethiops [Ohshiro 2007]
- 0.0018 mM for purpactin A (enzyme assay); Cricetulus griseus [Ohshiro 2007]
- 0.0019 mM for [7-(2,2-dimethylpropanamido)-4,6-dimethyl-1-octylindolin-5-yl]acetic acid hemisulfate (macrophage ACAT); Oryctolagus cuniculus [Takahashi 2008]
- 0.0019 mM for beauveriolide I (IC50: 0.0019 mM, ACAT2); Chlorocebus aethiops [Ohshiro 2007]
- 0.0019 mM for beauveriolide I (enzyme assay); Cricetulus griseus [Ohshiro 2007]
- 0.00199 mM for (3S,4aR,6S,6aS,12R,12aS,12bS)-4-[(acetyloxy)methyl]-12-hydroxy-4,6a,12b-trimethyl-3-[(2-methylpropanoyl)oxy]-11-oxo-9-(pyridin-3-yl)-1,3,4,4a,5,6,6a,12,12a,12b-decahydro-2H,11H-naphtho[2,1-b]pyrano[3,4-e]pyran-6-yl 4-cyanobenzoate (isozyme ACAT1, pH and temperature not specified in the publication); Homo sapiens [Ohtawa 2013b]
- 0.002 mM for beauvericin (cell-based assay); Cricetulus griseus [Ohshiro 2007]
- 0.002 mM for pactimibe sulfate (liver); Rattus norvegicus [Terasaka 2007]
- 0.002 mM for pyripyropene B (cell-based assay); Cricetulus griseus [Ohshiro 2007]
- 0.00206 mM for (3S,4aR,6S,6aS,12R,12aS,12bS)-4-[(acetyloxy)methyl]-12-hydroxy-4,6a,12b-trimethyl-11-oxo-3-(propanoyloxy)-9-(pyridin-3-yl)-1,3,4,4a,5,6,6a,12,12a,12b-decahydro-2H,11H-naphtho[2,1-b]pyrano[3,4-e]pyran-6-yl 4-cyanobenzoate (isozyme ACAT1, pH and temperature not specified in the publication); Homo sapiens [Ohtawa 2013b]
- 0.0022 mM for (2R,4bR,6S,6aS,12R,12aS,12bS,14aS)-12-hydroxy-4a,6a,12b-trimethyl-11-oxo-2-phenyl-9-(pyridin-3-yl)-4,4a,4b,5,6,6a,12,12a,12b,13,14,14a-dodecahydro-2H,11H-pyrano[3'',4'':5',6']pyrano[3',2':5,6]naphtho[2,1-d][1,3]dioxin-6-yl 3-cyanobenzoate (isozyme ACAT1, pH and temperature not specified in the publication); Homo sapiens [Ohtawa 2013c]
- 0.0022 mM for beauveriolide I (IC50: 0.0022 mM, ACAT1); Chlorocebus aethiops [Ohshiro 2007]
- 0.0022 mM for beauveriolide I (enzyme assay); Cricetulus griseus [Ohshiro 2007]
- 0.0022 mM for purpactin B (enzyme assay); Cricetulus griseus [Ohshiro 2007]
- 0.00223 mM for (3S,4aR,6S,6aS,12R,12aS,12bS)-3-(acetyloxy)-4-[(acetyloxy)methyl]-12-hydroxy-4,6a,12b-trimethyl-11-oxo-9-(pyridin-3-yl)-1,3,4,4a,5,6,6a,12,12a,12b-decahydro-2H,11H-naphtho[2,1-b]pyrano[3,4-e]pyran-6-yl 3-cyanobenzoate (isozyme ACAT1, pH and temperature not specified in the publication); Homo sapiens [Ohtawa 2013a]
- 0.0024 mM for sterigmatocystin (isoform ACAT2, 37°C, cell-based assay); Chlorocebus aethiops [Sakai 2008]
- 0.002456 mM for 2-[(5aR,6R,8R,9aR,10S)-6-(acetyloxy)-10-hydroxy-5a-methyl-1-oxo-3-(pyridin-3-yl)-6,7,8,9,9a,10-hexahydro-1H,5aH-pyrano[4,3-b][1]benzopyran-8-yl]-2-methylpropane-1,3-diyl diacetate (isozyme ACAT2, pH and temperature not specified in the publication); Homo sapiens [Zhan 2015]
- 0.0025 mM for biseokeaniamide B (cell-based assay, 37°C, pH not specified in the publication); Homo sapiens [Iwasaki 2017]
- 0.0025 mM for purpactin A (cell-based assay); Cricetulus griseus [Ohshiro 2007]
- 0.0025 mM for purpactin A (cell-based assay, 37°C, pH not specified in the publication); Homo sapiens [Iwasaki 2017]
- 0.0025 mM for terpendole C; Rattus norvegicus [Ohshiro 2007]
- 0.00269 mM for (3S,4aR,6S,6aS,12R,12aS,12bS)-3-(acetyloxy)-4-[(acetyloxy)methyl]-12-hydroxy-4,6a,12b-trimethyl-11-oxo-9-(pyridin-3-yl)-1,3,4,4a,5,6,6a,12,12a,12b-decahydro-2H,11H-naphtho[2,1-b]pyrano[3,4-e]pyran-6-yl 2-methoxybenzoate (isozyme ACAT1, pH and temperature not specified in the publication); Homo sapiens [Ohtawa 2013a]
- 0.0027 mM for (2R,4bR,6S,6aS,12R,12aS,12bS,14aS)-12-hydroxy-4a,6a,12b-trimethyl-11-oxo-2-phenyl-9-(pyridin-3-yl)-4,4a,4b,5,6,6a,12,12a,12b,13,14,14a-dodecahydro-2H,11H-pyrano[3'',4'':5',6']pyrano[3',2':5,6]naphtho[2,1-d][1,3]dioxin-6-yl 2-fluorobenzoate (isozyme ACAT1, pH and temperature not specified in the publication); Homo sapiens [Ohtawa 2013c]
- 0.0027 mM for (2R,4bR,6S,6aS,12R,12aS,12bS,14aS)-12-hydroxy-4a,6a,12b-trimethyl-11-oxo-2-phenyl-9-(pyridin-3-yl)-4,4a,4b,5,6,6a,12,12a,12b,13,14,14a-dodecahydro-2H,11H-pyrano[3'',4'':5',6']pyrano[3',2':5,6]naphtho[2,1-d][1,3]dioxin-6-yl 3-chlorobenzoate (isozyme ACAT1, pH and temperature not specified in the publication); Homo sapiens [Ohtawa 2013c]
- 0.0027 mM for pactimibe sulfate (macrophage); Rattus norvegicus [Terasaka 2007]

References:
[Ban 2006] Ban, H.; Muraoka, M.; Ioriya, K.; Ohashi, N. Synthesis and biological activity of novel 4-phenyl-1,8-naphthyridin-2(1H)-on-3-yl ureas: potent acyl-CoA:cholesterol acyltransferase inhibitor with improved aqueous solubility (2006), Bioorg. Med. Chem. Lett., 16, 44-48.
[Ohshiro 2007] Ohshiro, T.; Rudel, L.L.; Omura, S.; Tomoda, H. Selectivity of microbial acyl-CoA: cholesterol acyltransferase inhibitors toward isozymes (2007), J. Antibiot., 60, 43-51.
[Terasaka 2007] Terasaka, N.; Miyazaki, A.; Kasanuki, N.; Ito, K.; Ubukata, N.; Koieyama, T.; Kitayama, K.; Tanimoto, T.; Maeda, N.; Inaba, T. ACAT inhibitor pactimibe sulfate (CS-505) reduces and stabilizes atherosclerotic lesions by cholesterol-lowering and direct effects in apolipoprotein E-deficient mice (2007), Atherosclerosis, 190, 239-247.
[Ikenoya 2007] Ikenoya, M.; Yoshinaka, Y.; Kobayashi, H.; Kawamine, K.; Shibuya, K.; Sato, F.; Sawanobori, K.; Watanabe, T.; Miyazaki, A. A selective ACAT-1 inhibitor, K-604, suppresses fatty streak lesions in fat-fed hamsters without affecting plasma cholesterol levels (2007), Atherosclerosis, 191, 290-297.
[Takahashi 2008] Takahashi, K.; Kasai, M.; Ohta, M.; Shoji, Y.; Kunishiro, K.; Kanda, M.; Kurahashi, K.; Shirahase, H. Novel indoline-based acyl-CoA:cholesterol acyltransferase inhibitor with antiperoxidative activity: improvement of physicochemical properties and biological activities by introduction of carboxylic acid (2008), J. Med. Chem., 51, 4823-4833.
[Ohshiro 2008] Ohshiro, T.; Ohte, S.; Matsuda, D.; Ohtawa, M.; Nagamitsu, T.; Sunazuka, T.; Harigaya, Y.; Rudel, L.L.; Omura, S.; Tomoda, H. Selectivity of pyripyropene derivatives in inhibition toward acyl-CoA:cholesterol acyltransferase 2 isozyme (2008), J. Antibiot., 61, 503-508.
[Sakai 2008] Sakai, K.; Ohte, S.; Ohshiro, T.; Matsuda, D.; Masuma, R.; Rudel, L.L.; Tomoda, H. Selective inhibition of acyl-CoA:cholesterol acyltransferase 2 isozyme by flavasperone and sterigmatocystin from Aspergillus species (2008), J. Antibiot., 61, 568-572.
[Ohta 2010] Ohta, M.; Takahashi, K.; Kasai, M.; Shoji, Y.; Kunishiro, K.; Miike, T.; Kanda, M.; Mukai, C.; Shirahase, H. Novel tetrahydroisoquinoline derivatives with inhibitory activities against acyl-CoA: cholesterol acyltransferase and lipid peroxidation (2010), Chem. Pharm. Bull., 58, 1066-1076.
[Ohtawa 2013a] Ohtawa, M.; Yamazaki, H.; Ohte, S.; Matsuda, D.; Ohshiro, T.; Rudel, L.L.; Omura, S.; Tomoda, H.; Nagamitsu, T. Synthesis and structure-activity relationship of pyripyropene A derivatives as potent and selective acyl-CoA:cholesterol acyltransferase 2 (ACAT2) inhibitors: part 1 (2013), Bioorg. Med. Chem. Lett., 23, 1285-1287.
[Ohtawa 2013b] Ohtawa, M.; Yamazaki, H.; Matsuda, D.; Ohshiro, T.; Rudel, L.L.; Omura, S.; Tomoda, H.; Nagamitsu, T. Synthesis and structure-activity relationship of pyripyropene A derivatives as potent and selective acyl-CoA:cholesterol acyltransferase 2 (ACAT2) inhibitors: part 2 (2013), Bioorg. Med. Chem. Lett., 23, 2659-2662.
[Ohtawa 2013c] Ohtawa, M.; Yamazaki, H.; Ohte, S.; Matsuda, D.; Ohshiro, T.; Rudel, L.L.; Omura, S.; Tomoda, H.; Nagamitsu, T. Synthesis and structure-activity relationship of pyripyropene A derivatives as potent and selective acyl-CoA:cholesterol acyltransferase 2 (ACAT2) inhibitors: part 3 (2013), Bioorg. Med. Chem. Lett., 23, 3798-3801.
[Zhan 2015] Zhan, Y.; Zhang, X.W.; Xiong, Y.; Li, B.L.; Nan, F.J. Design and synthesis of simple, yet potent and selective non-ring-A pyripyropene A-based inhibitors of acyl-coenzyme A: cholesterol acyltransferase 2 (ACAT2) (2015), Org. Biomol. Chem., 14, 747-751.
[Ohshiro 2018] Ohshiro, T.; Seki, R.; Fukuda, T.; Uchida, R.; Tomoda, H. Celludinones, new inhibitors of sterol O-acyltransferase, produced by Talaromyces cellulolyticus BF-0307 (2018), J. Antibiot., 71, 1000-1007 .
[Iwasaki 2017] Iwasaki, A.; Tadenuma, T.; Sumimoto, S.; Ohshiro, T.; Ozaki, K.; Kobayashi, K.; Teruya, T.; Tomoda, H.; Suenaga, K. Biseokeaniamides A, B, and C, sterol O-Acyltransferase inhibitors from an Okeania sp. marine cyanobacterium (2017), J. Nat. Prod., 80, 1161-1166 .
[Zhan 2016] Zhan, Y.; Zhang, X.; Xiong, Y.; Li, B.; Nan, F. Design and synthesis of simple, yet potent and selective non-ring-A pyripyropene A-based inhibitors of acyl-coenzyme A Cholesterol acyltransferase 2 (ACAT2) (2016), Org. Biomol. Chem., 14, 747-751 .
[Ohshiro 2017] Ohshiro, T.; Kobayashi, K.; Ohba, M.; Matsuda, D.; Rudel, L.L.; Takahashi, T.; Doi, T.; Tomoda, H. Selective inhibition of sterolO-acyltransferase 1 isozyme by beauveriolide III in intact cells (2017), Sci. Rep., 7, 4163 .